Target: GluA3
Class: ligand-gated ion channel
Family: Ionotropic glutamate receptors
Genes: human GRIA3; mouse Gria3; rat Gria3

Ligands:
Approved drug: aniracetam (allosteric modulator, positive, non-selective; human)
Approved drug: cyclothiazide (allosteric modulator, positive, non-selective; pEC50 4.9; human; PMID 11406188)
Approved drug: piracetam (allosteric modulator, positive, non-selective; human)
(S)-5-fluorowillardiine (agonist, full agonist, non-selective; human)
AMPA (agonist, full agonist, non-selective; human)
CX516 (allosteric modulator, positive, non-selective; human)
CX546 (allosteric modulator, positive, non-selective; human)
IDRA-21 (allosteric modulator, positive, non-selective; human)
LY392098 (allosteric modulator, positive, non-selective; pEC50 5.7; human; PMID 11406188)
LY404187 (allosteric modulator, positive, non-selective; pEC50 5.8; human; PMID 11406188)
LY503430 (allosteric modulator, positive, non-selective; human)
S18986 (allosteric modulator, positive, non-selective; human)
ATPO (antagonist, selective; human)
GYKI53655 (antagonist, selective; human)
GYKI53784 (antagonist, selective; human; active isomer, non-competitive)
NBQX (antagonist, selective; human)
tezampanel (antagonist, selective; human)
argiotoxin (channel blocker, non-selective; human)
joro spider toxin (channel blocker, non-selective; human; selective for channels lacking GluA2)
[3H]AMPA (non-selective; human)
[3H]CNQX (non-selective; human)